Reaction: Gibberellin A1 (MNXM1364180) + 2-oxoglutarate (MNXM1368744) + O2 (MNXM735438) = Gibberellin A8 (MNXM1364211) + CO2 (MNXM13) + succinate (MNXM25)
Mass and charge balanced.
Compounds:
- Gibberellin A1 (MNXM1364180; keggC:C00859), C19H24O6, charge 0, SMILES C=C1C[C@]23C[C@@]1(O)CC[C@H]2[C@@]12CC[C@H](O)[C@](C)(C(=O)O1)[C@H]2[C@@H]3C(=O)O
- 2-oxoglutarate (MNXM1368744; chebi:16810), C5H4O5, charge -2, SMILES O=C([O-])CCC(=O)C(=O)[O-]
- O2 (MNXM735438; chebi:15379), O2, charge 0, SMILES O=O
- Gibberellin A8 (MNXM1364211; keggC:C03579), C19H24O7, charge 0, SMILES C=C1C[C@]23C[C@@]1(O)CC[C@H]2[C@@]12C[C@H](O)[C@H](O)[C@](C)(C(=O)O1)[C@H]2[C@@H]3C(=O)O
- CO2 (MNXM13; chebi:16526), CO2, charge 0, SMILES O=C=O
- succinate (MNXM25; chebi:30031), C4H4O4, charge -2, SMILES O=C([O-])CCC(=O)[O-]

The same reaction in each source database:
- KEGG: Gibberellin A1 + 2-Oxoglutarate + Oxygen <=> Gibberellin A8 + Succinate + CO2
- MetaCyc: gibberellin A1 + 2-oxoglutarate + dioxygen => gibberellin A8 + succinate + CO2
- ModelSEED: O2 + 2-Oxoglutarate + Gibberellin 1 = CO2 + Succinate + Gibberellin A8

Names: (gibberellin-1),2-oxoglutarate:oxygen oxidoreductase (2beta-hydroxylating); (Gibberellin-1),2-oxoglutarate:oxygen oxidoreductase (2beta-hydroxylating); (2beta-hydroxylating); (Gibberellin-1),2-oxoglutarate:oxygen oxidoreductase; R03008; gibberellin 2beta-dioxygenase; gibberellin 2beta-hydroxylase; RXN-115.c
EC numbers: 1.14.11.13 (gibberellin 2beta-dioxygenase)
Source identifiers: KEGG R03008, MetaCyc RXN-115, ModelSEED rxn02157, ModelSEED rxn21890
MetaNetX MNXR192118
